Pathway figure: Distinction between direct and opportunity costs associated with synthesizing monomeric building blocks
Paper: A Theoretical Framework for Evolutionary Cell Biology. Michael Lynch, et al. J Mol Biol. ;432(7):1861-1879. PMC8025685, F6
Possible Homo sapiens genes, matched automatically to the figure's text: WDTC1

Caption: The distinction between direct and opportunity costs associated with synthesizing monomeric building blocks. These costs are only evaluated at the point where a precursor molecule is first exploited in the biosynthetic pathway, as any earlier processing (and either gain or loss of energy) would occur regardless of the downstream modes of precursor utilization. The direct cost represents the basic biochemical expenditures involved in producing the monomeric building block, which must be taken out of the cell’s total energy budget. When a precursor molecule has been utilized, the opportunity cost represents the degree to which this loss robs the cell of energy that could be used in other processes. The cost of an entire trait further entails costs of processing, assembling, and maintaining the structure derived from the underlying monomeric components.
